aluminum lactate
Rattus norvegicus, Comparative Toxicogenomics Database, MeSH C104223

Aluminum lactate results in decreased expression of mRNA:
- mt-Atp6, mt-Co1, mt-Co3, Cox5a, Cox5b, mt-Cytb, mt-Nd1, mt-Nd2, mt-Nd3, Ppargc1a, Tfam (PMID 24084166)
- Nefh, Nefl, Nefm, Tubb2b (PMID 1578268)
- Cox4i1, Gabpa, Nrf1 (PMID 26493151)

Aluminum lactate results in decreased expression of protein:
- mt-Co1, Ppargc1a, Tfam (PMID 24084166)
- Gabpa, Nrf1, Park7 (PMID 26493151)
- Aqp2 (PMID 16675087)

Aluminum lactate results in decreased activity of protein:
- Ache, Chat (PMID 7595502)
- Cat (PMID 19539013)
- Cs (PMID 24084166)
- Gsr (PMID 12823611)

Aluminum lactate results in increased expression of mRNA:
- Cat, Sod2 (PMID 16098089)
- Ccnd1, Tp53 (PMID 19464335)
- Glul (PMID 8104402)

Aluminum lactate results in increased expression of protein:
- Bax, Sod2 (PMID 26944603)
- Ccnd1, Tp53 (PMID 19464335)

Aluminum lactate affects the localization of protein:
- Gfap, Gja1 (PMID 12397369)
- Bcl2 (PMID 26944603)

Aluminum lactate results in increased activity of protein:
- Cat (PMID 12823611)
- Glul (PMID 8104402)

Aluminum lactate results in increased expression of protein modified form:
- Casp3 (PMID 26944603)

Aluminum lactate results in increased phosphorylation of protein:
- Mapt (PMID 26493151)

Interactions in context:
- Deamino Arginine Vasopressin inhibits the reaction [aluminum lactate results in decreased expression of AQP2 protein] (PMID 16675087)
- Quercetin inhibits the reaction [aluminum lactate results in decreased expression of ATP6 mRNA] (PMID 26493151)
- Quercetin inhibits the reaction [aluminum lactate results in increased expression of BAX protein] (PMID 26944603)
- Quercetin inhibits the reaction [aluminum lactate affects the localization of BCL2 protein] (PMID 26944603)
- Quercetin inhibits the reaction [aluminum lactate results in increased expression of CASP3 protein modified form] (PMID 26944603)
- [aluminum lactate co-treated with Melatonin] results in increased activity of CAT mRNA (PMID 15589378)
- [aluminum lactate co-treated with Melatonin] results in increased activity of CAT protein (PMID 15589378)
- [Melatonin co-treated with aluminum lactate] results in increased expression of CAT mRNA (PMID 16098089)
- Melatonin inhibits the reaction [aluminum lactate results in decreased activity of CAT protein] (PMID 19539013)
- Melatonin inhibits the reaction [aluminum lactate results in increased activity of CAT protein] (PMID 12823611)
- Quercetin inhibits the reaction [aluminum lactate results in decreased expression of COX1 mRNA] (PMID 26493151)
- Quercetin inhibits the reaction [aluminum lactate results in decreased expression of COX1 protein] (PMID 26493151)
- Quercetin inhibits the reaction [aluminum lactate results in decreased expression of COX3 mRNA] (PMID 26493151)
- Quercetin inhibits the reaction [aluminum lactate results in decreased expression of COX4 mRNA] (PMID 26493151)
- Quercetin inhibits the reaction [aluminum lactate results in decreased expression of COX5A mRNA] (PMID 26493151)
- Quercetin inhibits the reaction [aluminum lactate results in decreased expression of COX5B mRNA] (PMID 26493151)
- Quercetin inhibits the reaction [aluminum lactate results in decreased activity of CS protein] (PMID 26493151)
- Quercetin inhibits the reaction [aluminum lactate results in decreased expression of CYTB mRNA] (PMID 26493151)
- Quercetin inhibits the reaction [aluminum lactate results in decreased expression of GABPA mRNA] (PMID 26493151)
- Quercetin inhibits the reaction [aluminum lactate results in decreased expression of GABPA protein] (PMID 26493151)
- [aluminum lactate co-treated with Melatonin] results in increased expression of GPX1 mRNA (PMID 15589378)
- aluminum lactate affects the reaction [Melatonin results in increased activity of GSR protein] (PMID 16098089)
- Melatonin promotes the reaction [aluminum lactate results in decreased activity of GSR protein] (PMID 12823611)
- Quercetin inhibits the reaction [aluminum lactate results in increased phosphorylation of MAPT protein] (PMID 26493151)
- Quercetin inhibits the reaction [aluminum lactate results in decreased expression of ND1 mRNA] (PMID 26493151)
- Quercetin inhibits the reaction [aluminum lactate results in decreased expression of ND2 mRNA] (PMID 26493151)
- Quercetin inhibits the reaction [aluminum lactate results in decreased expression of ND3 mRNA] (PMID 26493151)
- Quercetin inhibits the reaction [aluminum lactate results in decreased expression of NRF1 mRNA] (PMID 26493151)
- Quercetin inhibits the reaction [aluminum lactate results in decreased expression of NRF1 protein] (PMID 26493151)
- Quercetin inhibits the reaction [aluminum lactate results in decreased expression of PARK7 protein] (PMID 26493151)
- Quercetin inhibits the reaction [aluminum lactate results in decreased expression of PPARGC1A mRNA] (PMID 26493151)
- Quercetin inhibits the reaction [aluminum lactate results in decreased expression of PPARGC1A protein] (PMID 26493151)
- [aluminum lactate co-treated with Melatonin] results in increased expression of SOD1 mRNA (PMID 15589378)
- Quercetin inhibits the reaction [aluminum lactate results in increased expression of SOD2 mRNA] (PMID 26944603)
- Quercetin inhibits the reaction [aluminum lactate results in increased expression of SOD2 protein] (PMID 26944603)
- Quercetin inhibits the reaction [aluminum lactate results in decreased expression of TFAM mRNA] (PMID 26493151)
- Quercetin inhibits the reaction [aluminum lactate results in decreased expression of TFAM protein] (PMID 26493151)
- aluminum lactate inhibits the reaction [Quartz results in increased expression of TNF mRNA] (PMID 18803060)
- Quercetin inhibits the reaction [aluminum lactate results in increased expression of TP53 protein] (PMID 26944603)

Effects on cell and tissue processes:
- aluminum lactate results in increased apoptotic chromosome condensation, in Hippocampus (PMID 26944603)
- Quercetin inhibits the reaction [aluminum lactate results in increased apoptotic chromosome condensation], in Hippocampus (PMID 26944603)
- aluminum lactate results in increased cellular response to DNA damage stimulus, in Hippocampus, Mitochondria (PMID 26493151)
- aluminum lactate results in increased cellular response to DNA damage stimulus, in Corpus Striatum, Mitochondria (PMID 26493151)
- Quercetin inhibits the reaction [aluminum lactate results in increased cellular response to DNA damage stimulus], in Hippocampus, Mitochondria (PMID 26493151)
- Quercetin inhibits the reaction [aluminum lactate results in increased cellular response to DNA damage stimulus], in Corpus Striatum, Mitochondria (PMID 26493151)
- aluminum lactate results in decreased mitochondrion, in Corpus Striatum, Mitochondria (PMID 24084166)
- aluminum lactate results in decreased mitochondrion, in Hippocampus, Mitochondria (PMID 24084166)
- aluminum lactate results in increased positive regulation of apoptotic DNA fragmentation, in Hippocampus (PMID 26944603)
- Quercetin inhibits the reaction [aluminum lactate results in increased positive regulation of apoptotic DNA fragmentation], in Hippocampus (PMID 26944603)
- aluminum lactate results in increased positive regulation of neuron apoptotic process, in Hippocampus, Neurons (PMID 26944603)
- Quercetin inhibits the reaction [aluminum lactate results in increased positive regulation of neuron apoptotic process], in Hippocampus, Neurons (PMID 26944603)
- aluminum lactate results in increased positive regulation of reactive oxygen species biosynthetic process, in Hippocampus, Mitochondria (PMID 26944603)
- Quercetin inhibits the reaction [aluminum lactate results in increased positive regulation of reactive oxygen species biosynthetic process], in Hippocampus, Mitochondria (PMID 26944603)
- aluminum lactate results in increased positive regulation of release of cytochrome c from mitochondria, in Hippocampus (PMID 26944603)
- Quercetin inhibits the reaction [aluminum lactate results in increased positive regulation of release of cytochrome c from mitochondria], in Hippocampus (PMID 26944603)
- aluminum lactate results in decreased protein localization to mitochondrion, in Hippocampus (PMID 26944603)
- [aluminum lactate results in decreased protein localization to mitochondrion] which affects the localization of BCL2 protein, in Hippocampus (PMID 26944603)
- Quercetin inhibits the reaction [aluminum lactate results in decreased protein localization to mitochondrion], in Hippocampus (PMID 26944603)
- Quercetin inhibits the reaction [[aluminum lactate results in decreased protein localization to mitochondrion] which affects the localization of BCL2 protein], in Hippocampus (PMID 26944603)
- aluminum lactate results in increased reactive oxygen species biosynthetic process, in Hippocampus (PMID 26493151)
- aluminum lactate results in increased reactive oxygen species biosynthetic process, in Corpus Striatum (PMID 26493151)
- Quercetin inhibits the reaction [aluminum lactate results in increased reactive oxygen species biosynthetic process], in Hippocampus (PMID 26493151)
- Quercetin inhibits the reaction [aluminum lactate results in increased reactive oxygen species biosynthetic process], in Corpus Striatum (PMID 26493151)
- aluminum lactate results in increased reactive oxygen species metabolic process, in Hippocampus (PMID 24084166)
- aluminum lactate results in increased reactive oxygen species metabolic process, in Corpus Striatum (PMID 24084166)
- aluminum lactate results in increased response to oxidative stress, in Cerebellum (PMID 16098089)
- aluminum lactate results in increased response to oxidative stress, in Cerebral Cortex (PMID 16098089)
- Melatonin inhibits the reaction [aluminum lactate results in increased response to oxidative stress], in Cerebellum (PMID 16098089)
- Melatonin inhibits the reaction [aluminum lactate results in increased response to oxidative stress], in Cerebral Cortex (PMID 16098089)
